Pathway figure: The fate of lysine: Non-targeted stable isotope analysis reveals parallel ways for lysine catabolization in Phaeobacter inhibens
Paper: The fate of lysine: Non-targeted stable isotope analysis reveals parallel ways for lysine catabolization in Phaeobacter inhibens. Lorenz C. Reimer, et al. PLoS One. 2017;12(10):e0186395. PMC5653290, F3

Caption: The labeling shows that the ethylmalonyl-CoA pathway is active in P. inhibens during catabolization of L-lysine as the sole carbon source and that three influxes into the TCA cycle can be observed.
